Receptor: ATP7B
Organism: Homo sapiens
Protein name: Copper-transporting ATPase 2

Ligands in cell-cell communication lists:
1. Glutathione: listed by MetaLinksDB; metabolite inhibition; score 786